Reductant Biosynthesis

ModelSEED biochemistry holds 40 reactions in this class.

Broader classes: Cofactor, Prosthetic Group, Electron Carrier, and Vitamin Biosynthesis

Pathways whose reactions all fall in this class (11):
- γ-glutamyl cycle (7 reactions)
- bacillithiol biosynthesis (3 reactions)
- glutathione amide metabolism (4 reactions)
- glutathione biosynthesis (2 reactions)
- glutathione-glutaredoxin redox reactions (3 reactions)
- glutathione-peroxide redox reactions (6 reactions)
- glutathionylspermidine biosynthesis (2 reactions)
- homoglutathione biosynthesis (2 reactions)
- mycothiol biosynthesis (7 reactions)
- mycothiol oxidation (4 reactions)
- thioredoxin pathway (3 reactions)